Organism: Rhizobiales
Source: RegPrecise 3
Regulator type: Transcription factor
Regulation mode: repressor
Genomes: Mesorhizobium loti MAFF303099 (11 genes); Rhizobium sp. NGR234 (10 genes); Brucella melitensis 16M (8 genes); Agrobacterium tumefaciens str. C58 (Cereon) (9 genes); Rhizobium leguminosarum bv. viciae 3841 (2 genes); Sinorhizobium meliloti 1021 (10 genes); Rhizobium etli CFN 42 (2 genes)
Most common sites: AATGCCAAAAAAATACCA, TGGTATTTTTTTGGCATT, TGGTATTTTTTTGGTATT, TGGTATTGTTCTGGTATT, AATACCAGAACAATACCA, AATACCAAAAAAATACCA

Regulated gene orthologs, most conserved first:
- nagQ (Transcriptional regulator of N-Acetylglucosamine utilization, GntR family): 7 of 7 genomes (mll4768, NGR_c35320, BMEII0757, Atu2606, RL3361, SMc02876, RHE_CH02900)
- nagK (N-acetylglucosamine kinase of eukaryotic type (EC 2.7.1.59)): 6 of 7 genomes (mll4769, NGR_c35310, BMEII0756, RL3360, SMc02875, RHE_CH02899)
- nagT (N-Acetyl-D-glucosamine ABC transport system, sugar-binding protein): 4 of 7 genomes (mlr4771, NGR_c35290, BMEII0755, SMc02873)
- nagU (N-Acetyl-D-glucosamine ABC transport system, permease protein 1): 4 of 7 genomes (mlr4772, NGR_c35280, BMEII0753, SMc02872)
- nagV (N-Acetyl-D-glucosamine ABC transport system, permease protein 2): 4 of 7 genomes (mlr4774, NGR_c35270, BMEII0752, SMc02871)
- nagD (Hypothetical oxidoreductase related to N-acetylglucosamine utilization): 4 of 7 genomes (mlr4777, NGR_c35260, BMEII0751, SMc02870)
- nagW (N-Acetyl-D-glucosamine ABC transport system ATP-binding protein): 4 of 7 genomes (mlr4779, NGR_c35250, BMEII0750, SMc02869)
- nagB2 (Glucosamine-6-phosphate deaminase [isomerizing], alternative (EC 3.5.99.6)): 4 of 7 genomes (mll4767, NGR_c35330, Atu2607, SMc02877)
- nagA (N-acetylglucosamine-6-phosphate deacetylase (EC 3.5.1.25)): 4 of 7 genomes (mll4766, NGR_c35340, Atu2608, SMc02878)
- murQ (N-acetylmuramic acid 6-phosphate etherase (EC 4.2.-.-)): 3 of 7 genomes (mlr4770, NGR_c35300, SMc02874)
- mlr4776 (Hypothetical protein): 1 of 7 genomes (mlr4776)
- nagK2 (N-acetylglucosamine kinase (EC 2.7.1.59), ROK family): 1 of 7 genomes (Atu2609)
- nagD1 (Probable oxidoreductase): 1 of 7 genomes (Atu2604)
- nagM (Predicted N-Acetylglucosamine ABC transporter, inner membrane subunit): 1 of 7 genomes (Atu2603)
- nagN (Predicted N-Acetylglucosamine ABC transporter, permease protein): 1 of 7 genomes (Atu2602)
- nagO (Predicted N-Acetylglucosamine ABC transporter, periplasmic sugar-binding protein): 1 of 7 genomes (Atu2601)
- nagL (Predicted N-Acetylglucosamine ABC transporter, ATP-binding protein): 1 of 7 genomes (Atu2600)

Regulog: NagQ - Rhizobiales
Biological process: N-acetylglucosamine utilization
Effector: N-acetylglucosamine
Regulator family: GntR/Others
